MNXR178565: RXN4FS-5.c

Reaction: (E)-feruloyl-CoA (MNXM1369395) = CPD4FS-4 (MNXM507087)
Not balanced or not checked.
Compounds:
- (E)-feruloyl-CoA (MNXM1369395; chebi:87305), C31H40N7O19P3S, charge -4, SMILES COC1=CC(/C=C/C(=O)SCCNC(=O)CCNC(=O)[C@H](O)C(C)(C)COP(=O)([O-])OP(=O)([O-])OC[C@H]2O[C@@H](N3C=NC4=C3N=CN=C4N)[C@H](O)[C@@H]2OP(=O)([O-])[O-])=CC=C1O
- CPD4FS-4 (MNXM507087; seedM:cpd28856)

The same reaction in each source database:
- ModelSEED rxn28848 (RXN4FS-5.c): Feruloyl-CoA = CPD4FS-4
